Pathway figure: Sulfur assimilation and L-cysteine synthetic pathway in Escherichia coli
Paper: Enhancement of thioredoxin/glutaredoxin-mediated L-cysteine synthesis from S-sulfocysteine increases L-cysteine production in Escherichia coli. Takeshi Nakatani, et al. Microb Cell Fact. 2012;11:62-62. PMC3528435, F1
Possible Homo sapiens genes, matched automatically to the figure's text: SH2B2, GLRX, TXN, TCEA1, TCF23, SAT1

Caption: Sulfur assimilation and L-cysteine synthetic pathway in Escherichia coli. E. coli has sulfate pathway and thiosulfate pathway for L-cysteine synthesis. Proteins and genes involved in assimilation of inorganic sulfur sources in E. coli are shown. APS, adenosine 5-phosphosulfate; PAPS, 3-phosphoadenosine 5-phosphosulfate; OAS, O-acetylserine; GSG, glutathione.
